Organism: Saccharomyces cerevisiae S288C
Source: Gene Ontology annotations (SGD)

Targets (6):
- FIN1 (S000002537), Fin1p: target of phosphoprotein phosphatase activity, direct assay, PMID 17173039
- BUD3 (S000000520), Bud3p: target of phosphoprotein phosphatase activity, direct assay, PMID 24319056
- SMC4 (S000004076), condensin subunit SMC4: target of phosphoprotein phosphatase activity, direct assay, PMID 24319056
- SFI1 (S000003926), Sfi1p: target of phosphoprotein phosphatase activity, direct assay, PMID 24954044
- IQG1 (S000006163), Iqg1p: target of protein serine/threonine phosphatase activity, direct assay, PMID 26085509
- ATG13 (S000006389), serine/threonine protein kinase regulatory subunit ATG13: target of protein serine/threonine phosphatase activity, direct assay, during or as part of positive regulation of autophagy, meiotic nuclear division, PMID 35238874

Protein: CDC14
Regulator gene: S000001924, phosphoprotein phosphatase CDC14
